Variant: MSMO1 deficiency
KEGG variant 6307v1, Homo sapiens
Type: Loss of function
Gene: MSMO1  methylsterol monooxygenase 1

## Variations
- mutations; OmimVar: 607545

## Networks
- Cholesterol biosynthesis (nt06034)

## Diseases
- Microcephaly syndrome (H02132)

## References
- He M et al. Mutations in the human SC4MOL gene encoding a methyl sterol oxidase cause psoriasiform dermatitis, microcephaly, and developmental delay. J Clin Invest 121:976-84 (2011) PMID:21285510
